UDP-N-acetylmuramoyl-L-alanine--D-glutamate ligase
Rhea reaction RHEA:16429 (part 1 of 2)

Enzyme classification: EC 6.3.2.9, UDP-N-acetylmuramoyl-L-alanine--D-glutamate ligase
Equation: UDP-N-acetyl-alpha-D-muramoyl-L-alanine + D-glutamate + ATP = UDP-N-acetyl-alpha-D-muramoyl-L-alanyl-D-glutamate + ADP + phosphate + H(+)
Left side:
- UDP-N-acetyl-alpha-D-muramoyl-L-alanine [UDP-N-acetyl-α-D-muramoyl-L-alaninate(3−)]: CHEBI:83898; formula C23H33N4O20P2, charge -3; SMILES CC(=O)N[C@H]1[C@@H](OP(=O)([O-])OP(=O)([O-])OC[C@H]2O[C@@H](n3ccc(=O)[nH]c3=O)[C@H](O)[C@@H]2O)O[C@H](CO)[C@@H](O)[C@@H]1O[C@H](C)C(=O)N[C@@H](C)C(=O)[O-]
- D-glutamate [D-glutamate(1−)]: CHEBI:29986; formula C5H8NO4, charge -1; SMILES [NH3+][C@H](CCC(=O)[O-])C(=O)[O-]
- ATP [ATP(4−)]: CHEBI:30616; formula C10H12N5O13P3, charge -4; SMILES Nc1ncnc2c1ncn2[C@@H]1O[C@H](COP(=O)([O-])OP(=O)([O-])OP(=O)([O-])[O-])[C@@H](O)[C@H]1O
Right side:
- UDP-N-acetyl-alpha-D-muramoyl-L-alanyl-D-glutamate [UDP-N-acetyl-α-D-muramoyl-L-alanyl-D-glutamate(4−)]: CHEBI:83900; formula C28H39N5O23P2, charge -4; SMILES CC(=O)N[C@H]1[C@@H](OP(=O)([O-])OP(=O)([O-])OC[C@H]2O[C@@H](n3ccc(=O)[nH]c3=O)[C@H](O)[C@@H]2O)O[C@H](CO)[C@@H](O)[C@@H]1O[C@H](C)C(=O)N[C@@H](C)C(=O)N[C@H](CCC(=O)[O-])C(=O)[O-]
- ADP [ADP(3−)]: CHEBI:456216; formula C10H12N5O10P2, charge -3; SMILES Nc1ncnc2c1ncn2[C@@H]1O[C@H](COP(=O)([O-])OP(=O)([O-])[O-])[C@@H](O)[C@H]1O
- phosphate [hydrogenphosphate]: CHEBI:43474; formula HO4P, charge -2; SMILES O=P([O-])([O-])O
- H(+) [hydron]: CHEBI:15378; formula H, charge 1; SMILES [H+]
Reaction SMILES (left to right): CC(=O)N[C@H]1[C@@H](OP(=O)([O-])OP(=O)([O-])OC[C@H]2O[C@@H](N3C=CC(=O)NC3=O)[C@H](O)[C@@H]2O)O[C@H](CO)[C@@H](O)[C@@H]1O[C@H](C)C(=O)N[C@@H](C)C(=O)[O-].[NH3+][C@H](CCC(=O)[O-])C(=O)[O-].NC1=NC=NC2=C1N=CN2[C@@H]1O[C@H](COP(=O)([O-])OP(=O)([O-])OP(=O)([O-])[O-])[C@@H](O)[C@H]1O>>CC(=O)N[C@H]1[C@@H](OP(=O)([O-])OP(=O)([O-])OC[C@H]2O[C@@H](N3C=CC(=O)NC3=O)[C@H](O)[C@@H]2O)O[C@H](CO)[C@@H](O)[C@@H]1O[C@H](C)C(=O)N[C@@H](C)C(=O)N[C@H](CCC(=O)[O-])C(=O)[O-].NC1=NC=NC2=C1N=CN2[C@@H]1O[C@H](COP(=O)([O-])OP(=O)([O-])[O-])[C@@H](O)[C@H]1O.O=P([O-])([O-])O.[H+]
Status: approved, chemically balanced.
Gene Ontology function: GO:0008764 UDP-N-acetylmuramoylalanine-D-glutamate ligase activity
Cross-references: EcoCyc UDP-NACMURALA-GLU-LIG-RXN; MetaCyc UDP-NACMURALA-GLU-LIG-RXN; KEGG R02783

Enzymes curated in Swiss-Prot (475 proteins, 475 organisms):
- Escherichia coli (strain K12): murD, UDP-N-acetylmuramoylalanine--D-glutamate ligase (P14900; experimental; PMID:1765076)
- Pseudomonas aeruginosa (strain ATCC 15692 / DSM 22644 / CIP 104116 / JCM 14847 / LMG 12228 / 1C / PRS 101 / PAO1): murD, UDP-N-acetylmuramoylalanine--D-glutamate ligase (Q9HVZ9; physiological direction left-to-right; experimental; PMID:11281713)
- Staphylococcus aureus (strain NCTC 8325 / PS 47): murD, UDP-N-acetylmuramoylalanine--D-glutamate ligase (Q2FZ92; experimental; PMID:20659527)
- Streptococcus pyogenes: murD, UDP-N-acetylmuramoylalanine--D-glutamate ligase (P0C0D7; experimental; PMID:9524242)
- Acaryochloris marina (strain MBIC 11017): murD, UDP-N-acetylmuramoylalanine--D-glutamate ligase (B0C915; by sequence model)
- Acetivibrio thermocellus (strain ATCC 27405 / DSM 1237 / JCM 9322 / NBRC 103400 / NCIMB 10682 / NRRL B-4536 / VPI 7372) (Clostridium thermocellum): murD, UDP-N-acetylmuramoylalanine--D-glutamate ligase (A3DE94; by sequence model)
- Acidobacterium capsulatum (strain ATCC 51196 / DSM 11244 / BCRC 80197 / JCM 7670 / NBRC 15755 / NCIMB 13165 / 161): murD, UDP-N-acetylmuramoylalanine--D-glutamate ligase (C1F460; by sequence model)
- Acinetobacter baumannii (strain AB0057): murD, UDP-N-acetylmuramoylalanine--D-glutamate ligase (B7I325; by sequence model)
- Acinetobacter baumannii (strain AB307-0294): murD, UDP-N-acetylmuramoylalanine--D-glutamate ligase (B7H1N2; by sequence model)
- Acinetobacter baumannii (strain ACICU): murD, UDP-N-acetylmuramoylalanine--D-glutamate ligase (B2I1V6; by sequence model)
- Acinetobacter baumannii (strain ATCC 17978 / DSM 105126 / CIP 53.77 / LMG 1025 / NCDC KC755 / 5377): murD, UDP-N-acetylmuramoylalanine--D-glutamate ligase (A3M1C6; by sequence model)
- Acinetobacter baylyi (strain ATCC 33305 / BD413 / ADP1): murD, UDP-N-acetylmuramoylalanine--D-glutamate ligase (Q6FFC2; by sequence model)
- Agrobacterium fabrum (strain C58 / ATCC 33970) (Agrobacterium tumefaciens (strain C58)): murD, UDP-N-acetylmuramoylalanine--D-glutamate ligase (Q8UDM6; by sequence model)
- Albidiferax ferrireducens (strain ATCC BAA-621 / DSM 15236 / T118) (Rhodoferax ferrireducens): murD, UDP-N-acetylmuramoylalanine--D-glutamate ligase (Q21SW7; by sequence model)
- Alcanivorax borkumensis (strain ATCC 700651 / DSM 11573 / NCIMB 13689 / SK2): murD, UDP-N-acetylmuramoylalanine--D-glutamate ligase (Q0VS04; by sequence model)
- Aliivibrio fischeri (strain ATCC 700601 / ES114) (Vibrio fischeri): murD, UDP-N-acetylmuramoylalanine--D-glutamate ligase (Q5E2P8; by sequence model)
- Aliivibrio fischeri (strain MJ11) (Vibrio fischeri): murD, UDP-N-acetylmuramoylalanine--D-glutamate ligase (B5FB37; by sequence model)
- Aliivibrio salmonicida (strain LFI1238) (Vibrio salmonicida (strain LFI1238)): murD, UDP-N-acetylmuramoylalanine--D-glutamate ligase (B6ELH7; by sequence model)
- Alkaliphilus metalliredigens (strain QYMF): murD, UDP-N-acetylmuramoylalanine--D-glutamate ligase (A6TS63; by sequence model)
- Alkaliphilus oremlandii (strain OhILAs) (Clostridium oremlandii (strain OhILAs)): murD, UDP-N-acetylmuramoylalanine--D-glutamate ligase (A8MH34; by sequence model)
- Anaeromyxobacter dehalogenans (strain 2CP-C): murD, UDP-N-acetylmuramoylalanine--D-glutamate ligase (Q2IG29; by sequence model)
- Anaplasma marginale (strain St. Maries): murD, UDP-N-acetylmuramoylalanine--D-glutamate ligase (Q5PBH9; by sequence model)
- Aquifex aeolicus (strain VF5): murD, UDP-N-acetylmuramoylalanine--D-glutamate ligase (O67852; by sequence model)
- Aromatoleum aromaticum (strain DSM 19018 / LMG 30748 / EbN1) (Azoarcus sp. (strain EbN1)): murD, UDP-N-acetylmuramoylalanine--D-glutamate ligase (Q5P6Z4; by sequence model)
- Bacillus anthracis: murD, UDP-N-acetylmuramoylalanine--D-glutamate ligase (Q81WC9; by sequence model)
- Bacillus anthracis (strain A0248): murD, UDP-N-acetylmuramoylalanine--D-glutamate ligase (C3P682; by sequence model)
- Bacillus anthracis (strain CDC 684 / NRRL 3495): murD, UDP-N-acetylmuramoylalanine--D-glutamate ligase (C3L713; by sequence model)
- Bacillus cereus (strain 03BB102): murD, UDP-N-acetylmuramoylalanine--D-glutamate ligase (C1EPS6; by sequence model)
- Bacillus cereus (strain AH187): murD, UDP-N-acetylmuramoylalanine--D-glutamate ligase (B7HM33; by sequence model)
- Bacillus cereus (strain AH820): murD, UDP-N-acetylmuramoylalanine--D-glutamate ligase (B7JK00; by sequence model)
- Bacillus cereus (strain ATCC 10987 / NRS 248): murD, UDP-N-acetylmuramoylalanine--D-glutamate ligase (Q732F6; by sequence model)
- Bacillus cereus (strain ATCC 14579 / DSM 31 / CCUG 7414 / JCM 2152 / NBRC 15305 / NCIMB 9373 / NCTC 2599 / NRRL B-3711): murD, UDP-N-acetylmuramoylalanine--D-glutamate ligase (Q819Q2; by sequence model)
- Bacillus cereus (strain B4264): murD, UDP-N-acetylmuramoylalanine--D-glutamate ligase (B7H6P8; by sequence model)
- Bacillus cereus (strain G9842): murD, UDP-N-acetylmuramoylalanine--D-glutamate ligase (B7IUS2; by sequence model)
- Bacillus cereus (strain Q1): murD, UDP-N-acetylmuramoylalanine--D-glutamate ligase (B9IVY9; by sequence model)
- Bacillus cereus (strain ZK / E33L): murD, UDP-N-acetylmuramoylalanine--D-glutamate ligase (Q636B4; by sequence model)
- Bacillus cytotoxicus (strain DSM 22905 / CIP 110041 / 391-98 / NVH 391-98): murD, UDP-N-acetylmuramoylalanine--D-glutamate ligase (A7GRN8; by sequence model)
- Bacillus licheniformis (strain ATCC 14580 / DSM 13 / JCM 2505 / CCUG 7422 / NBRC 12200 / NCIMB 9375 / NCTC 10341 / NRRL NRS-1264 / Gibson 46): murD, UDP-N-acetylmuramoylalanine--D-glutamate ligase (Q65JY2; by sequence model)
- Bacillus mycoides (strain KBAB4) (Bacillus weihenstephanensis): murD, UDP-N-acetylmuramoylalanine--D-glutamate ligase (A9VU74; by sequence model)
- Bacillus pumilus (strain SAFR-032): murD, UDP-N-acetylmuramoylalanine--D-glutamate ligase (A8FCX9; by sequence model)
- Bacillus subtilis (strain 168): murD, UDP-N-acetylmuramoylalanine--D-glutamate ligase (Q03522)
- Bacillus thuringiensis (strain Al Hakam): murD, UDP-N-acetylmuramoylalanine--D-glutamate ligase (A0RHT3; by sequence model)
- Bacillus thuringiensis subsp. konkukian (strain 97-27): murD, UDP-N-acetylmuramoylalanine--D-glutamate ligase (Q6HEQ2; by sequence model)
- Bacillus velezensis (strain DSM 23117 / BGSC 10A6 / LMG 26770 / FZB42) (Bacillus amyloliquefaciens subsp. plantarum): murD, UDP-N-acetylmuramoylalanine--D-glutamate ligase (A7Z4E3; by sequence model)
- Bacteroides fragilis (strain ATCC 25285 / DSM 2151 / CCUG 4856 / JCM 11019 / LMG 10263 / NCTC 9343 / Onslow / VPI 2553 / EN-2): murD, UDP-N-acetylmuramoylalanine--D-glutamate ligase (Q5LIJ5; by sequence model)
- Bacteroides fragilis (strain YCH46): murD, UDP-N-acetylmuramoylalanine--D-glutamate ligase (Q64ZL9; by sequence model)
- Bacteroides thetaiotaomicron (strain ATCC 29148 / DSM 2079 / JCM 5827 / CCUG 10774 / NCTC 10582 / VPI-5482 / E50): murD, UDP-N-acetylmuramoylalanine--D-glutamate ligase (Q8A256; by sequence model)
- Bartonella henselae (strain ATCC 49882 / DSM 28221 / CCUG 30454 / Houston 1) (Rochalimaea henselae): murD, UDP-N-acetylmuramoylalanine--D-glutamate ligase (Q6G2Q3; by sequence model)
- Bartonella quintana (strain Toulouse) (Rochalimaea quintana): murD, UDP-N-acetylmuramoylalanine--D-glutamate ligase (Q6G122; by sequence model)
- Baumannia cicadellinicola subsp. Homalodisca coagulata: murD, UDP-N-acetylmuramoylalanine--D-glutamate ligase (Q1LSW4; by sequence model)
- Bdellovibrio bacteriovorus (strain ATCC 15356 / DSM 50701 / NCIMB 9529 / HD100): murD, UDP-N-acetylmuramoylalanine--D-glutamate ligase (Q6MIF8; by sequence model)
- Bifidobacterium adolescentis (strain ATCC 15703 / DSM 20083 / NCTC 11814 / E194a): murD, UDP-N-acetylmuramoylalanine--D-glutamate ligase (A1A2F1; by sequence model)
- Bifidobacterium longum (strain DJO10A): murD, UDP-N-acetylmuramoylalanine--D-glutamate ligase (B3DQM9; by sequence model)
- Bifidobacterium longum (strain NCC 2705): murD, UDP-N-acetylmuramoylalanine--D-glutamate ligase (Q8G4Q6; by sequence model)
- Bifidobacterium longum subsp. infantis (strain ATCC 15697 / DSM 20088 / JCM 1222 / NCTC 11817 / S12): murD, UDP-N-acetylmuramoylalanine--D-glutamate ligase (B7GQ76; by sequence model)
- Blochmanniella floridana: murD, UDP-N-acetylmuramoylalanine--D-glutamate ligase (Q7VQI9; by sequence model)
- Blochmanniella pennsylvanica (strain BPEN): murD, UDP-N-acetylmuramoylalanine--D-glutamate ligase (Q493Q3; by sequence model)
- Bordetella avium (strain 197N): murD, UDP-N-acetylmuramoylalanine--D-glutamate ligase (Q2KVF5; by sequence model)
- Bordetella bronchiseptica (strain ATCC BAA-588 / NCTC 13252 / RB50) (Alcaligenes bronchisepticus): murD, UDP-N-acetylmuramoylalanine--D-glutamate ligase (Q7WFS0; by sequence model)
- Bordetella parapertussis (strain 12822 / ATCC BAA-587 / NCTC 13253): murD, UDP-N-acetylmuramoylalanine--D-glutamate ligase (Q7W4B2; by sequence model)
- Bordetella pertussis (strain Tohama I / ATCC BAA-589 / NCTC 13251): murD, UDP-N-acetylmuramoylalanine--D-glutamate ligase (Q7VUQ1; by sequence model)
- Borreliella afzelii (strain PKo) (Borrelia afzelii): murD, UDP-N-acetylmuramoylalanine--D-glutamate ligase (Q0SMS3; by sequence model)
- Borreliella burgdorferi (strain ATCC 35210 / DSM 4680 / CIP 102532 / B31) (Borrelia burgdorferi): murD, UDP-N-acetylmuramoylalanine--D-glutamate ligase (O51532)
- Borreliella burgdorferi (strain ZS7) (Borrelia burgdorferi): murD, UDP-N-acetylmuramoylalanine--D-glutamate ligase (B7J2E8; by sequence model)
- Bradyrhizobium diazoefficiens (strain JCM 10833 / BCRC 13528 / IAM 13628 / NBRC 14792 / USDA 110): murD, UDP-N-acetylmuramoylalanine--D-glutamate ligase (Q89FU5; by sequence model)
- Brucella abortus (strain 2308): murD, UDP-N-acetylmuramoylalanine--D-glutamate ligase (Q2YM69; by sequence model)
- Brucella abortus biovar 1 (strain 9-941): murD, UDP-N-acetylmuramoylalanine--D-glutamate ligase (Q57C76; by sequence model)
- Brucella melitensis biotype 1 (strain ATCC 23456 / CCUG 17765 / NCTC 10094 / 16M): murD, UDP-N-acetylmuramoylalanine--D-glutamate ligase (Q8YI68; by sequence model)
- Brucella suis biovar 1 (strain 1330): murD, UDP-N-acetylmuramoylalanine--D-glutamate ligase (Q8FZP2; by sequence model)
- Buchnera aphidicola subsp. Acyrthosiphon pisum (strain 5A): murD, UDP-N-acetylmuramoylalanine--D-glutamate ligase (B8D916; by sequence model)
- Buchnera aphidicola subsp. Acyrthosiphon pisum (strain APS) (Acyrthosiphon pisum symbiotic bacterium): murD, UDP-N-acetylmuramoylalanine--D-glutamate ligase (P57313)
- Buchnera aphidicola subsp. Acyrthosiphon pisum (strain Tuc7): murD, UDP-N-acetylmuramoylalanine--D-glutamate ligase (B8D7C1; by sequence model)
- Buchnera aphidicola subsp. Baizongia pistaciae (strain Bp): murD, UDP-N-acetylmuramoylalanine--D-glutamate ligase (Q89AQ2; by sequence model)
- Buchnera aphidicola subsp. Schizaphis graminum (strain Sg): murD, UDP-N-acetylmuramoylalanine--D-glutamate ligase (Q8K9T2)
- Burkholderia ambifaria (strain ATCC BAA-244 / DSM 16087 / CCUG 44356 / LMG 19182 / AMMD) (Burkholderia cepacia (strain AMMD)): murD, UDP-N-acetylmuramoylalanine--D-glutamate ligase (Q0BIK3; by sequence model)
- Burkholderia ambifaria (strain MC40-6): murD, UDP-N-acetylmuramoylalanine--D-glutamate ligase (B1YSS2; by sequence model)
- Burkholderia cenocepacia (strain HI2424): murD, UDP-N-acetylmuramoylalanine--D-glutamate ligase (A0K484; by sequence model)
- Burkholderia lata (strain ATCC 17760 / DSM 23089 / LMG 22485 / NCIMB 9086 / R18194 / 383): murD, UDP-N-acetylmuramoylalanine--D-glutamate ligase (Q39JX2; by sequence model)
- Burkholderia mallei (strain ATCC 23344): murD, UDP-N-acetylmuramoylalanine--D-glutamate ligase (Q62GS5; by sequence model)
- Burkholderia mallei (strain NCTC 10229): murD, UDP-N-acetylmuramoylalanine--D-glutamate ligase (A2S5U7; by sequence model)
- Burkholderia mallei (strain NCTC 10247): murD, UDP-N-acetylmuramoylalanine--D-glutamate ligase (A3MR61; by sequence model)
- Burkholderia mallei (strain SAVP1): murD, UDP-N-acetylmuramoylalanine--D-glutamate ligase (A1V0S0; by sequence model)
- Burkholderia multivorans (strain ATCC 17616 / 249): murD, UDP-N-acetylmuramoylalanine--D-glutamate ligase (A9AJ18; by sequence model)
- Burkholderia orbicola (strain AU 1054): murD, UDP-N-acetylmuramoylalanine--D-glutamate ligase (Q1BZG5; by sequence model)
- Burkholderia orbicola (strain MC0-3): murD, UDP-N-acetylmuramoylalanine--D-glutamate ligase (B1JV76; by sequence model)
- Burkholderia pseudomallei (strain 1106a): murD, UDP-N-acetylmuramoylalanine--D-glutamate ligase (A3NZL7; by sequence model)
- Burkholderia pseudomallei (strain 1710b): murD, UDP-N-acetylmuramoylalanine--D-glutamate ligase (Q3JND6; by sequence model)
- Burkholderia pseudomallei (strain 668): murD, UDP-N-acetylmuramoylalanine--D-glutamate ligase (A3NDW6; by sequence model)
- Burkholderia pseudomallei (strain K96243): murD, UDP-N-acetylmuramoylalanine--D-glutamate ligase (Q63QJ5; by sequence model)
- Burkholderia thailandensis (strain ATCC 700388 / DSM 13276 / CCUG 48851 / CIP 106301 / E264): murD, UDP-N-acetylmuramoylalanine--D-glutamate ligase (Q2SZI5; by sequence model)
- Burkholderia vietnamiensis (strain G4 / LMG 22486) (Burkholderia cepacia (strain R1808)): murD, UDP-N-acetylmuramoylalanine--D-glutamate ligase (A4JB92; by sequence model)
- Caldanaerobacter subterraneus subsp. tengcongensis (strain DSM 15242 / JCM 11007 / NBRC 100824 / MB4) (Thermoanaerobacter tengcongensis): murD, UDP-N-acetylmuramoylalanine--D-glutamate ligase (Q8R9G4; by sequence model)
- Caldicellulosiruptor bescii (strain ATCC BAA-1888 / DSM 6725 / KCTC 15123 / Z-1320) (Anaerocellum thermophilum): murD, UDP-N-acetylmuramoylalanine--D-glutamate ligase (B9MQ99; by sequence model)
- Caldicellulosiruptor saccharolyticus (strain ATCC 43494 / DSM 8903 / Tp8T 6331): murD, UDP-N-acetylmuramoylalanine--D-glutamate ligase (A4XI02; by sequence model)
- Campylobacter jejuni (strain RM1221): murD, UDP-N-acetylmuramoylalanine--D-glutamate ligase (Q5HW34; by sequence model)
- Campylobacter jejuni subsp. doylei (strain ATCC BAA-1458 / RM4099 / 269.97): murD, UDP-N-acetylmuramoylalanine--D-glutamate ligase (A7H4U5; by sequence model)
- Campylobacter jejuni subsp. jejuni serotype O:2 (strain ATCC 700819 / NCTC 11168): murD, UDP-N-acetylmuramoylalanine--D-glutamate ligase (Q9PI73; by sequence model)
- Campylobacter jejuni subsp. jejuni serotype O:23/36 (strain 81-176): murD, UDP-N-acetylmuramoylalanine--D-glutamate ligase (A1VYE9; by sequence model)
- Campylobacter jejuni subsp. jejuni serotype O:6 (strain 81116 / NCTC 11828): murD, UDP-N-acetylmuramoylalanine--D-glutamate ligase (A8FKL9; by sequence model)
- Carboxydothermus hydrogenoformans (strain ATCC BAA-161 / DSM 6008 / Z-2901): murD, UDP-N-acetylmuramoylalanine--D-glutamate ligase (Q3AAE4; by sequence model)
- Caulobacter sp. (strain K31): murD, UDP-N-acetylmuramoylalanine--D-glutamate ligase (B0T833; by sequence model)
- Caulobacter vibrioides (strain ATCC 19089 / CIP 103742 / CB 15) (Caulobacter crescentus): murD, UDP-N-acetylmuramoylalanine--D-glutamate ligase (Q9A597; by sequence model)
- Caulobacter vibrioides (strain NA1000 / CB15N) (Caulobacter crescentus): murD, UDP-N-acetylmuramoylalanine--D-glutamate ligase (B8H096; by sequence model)
- Cereibacter sphaeroides (strain ATCC 17023 / DSM 158 / JCM 6121 / CCUG 31486 / LMG 2827 / NBRC 12203 / NCIMB 8253 / ATH 2.4.1.) (Rhodobacter sphaeroides): murD, UDP-N-acetylmuramoylalanine--D-glutamate ligase (Q3J4M6; by sequence model)
- Cereibacter sphaeroides (strain ATCC 17025 / ATH 2.4.3) (Rhodobacter sphaeroides): murD, UDP-N-acetylmuramoylalanine--D-glutamate ligase (A4WQD2; by sequence model)
- Cereibacter sphaeroides (strain ATCC 17029 / ATH 2.4.9) (Rhodobacter sphaeroides): murD, UDP-N-acetylmuramoylalanine--D-glutamate ligase (A3PHS4; by sequence model)
- Cereibacter sphaeroides (strain KD131 / KCTC 12085) (Rhodobacter sphaeroides): murD, UDP-N-acetylmuramoylalanine--D-glutamate ligase (B9KNJ5; by sequence model)
- Chelativorans sp. (strain BNC1): murD, UDP-N-acetylmuramoylalanine--D-glutamate ligase (Q11GS3; by sequence model)
- Chlamydia abortus (strain DSM 27085 / S26/3) (Chlamydophila abortus): murD, UDP-N-acetylmuramoylalanine--D-glutamate ligase (Q5L521; by sequence model)
- Chlamydia caviae (strain ATCC VR-813 / DSM 19441 / 03DC25 / GPIC) (Chlamydophila caviae): murD, UDP-N-acetylmuramoylalanine--D-glutamate ligase (Q821S1; by sequence model)
- Chlamydia felis (strain Fe/C-56) (Chlamydophila felis): murD, UDP-N-acetylmuramoylalanine--D-glutamate ligase (Q255W7; by sequence model)
- Chlamydia muridarum (strain MoPn / Nigg): murD, UDP-N-acetylmuramoylalanine--D-glutamate ligase (Q9PLG5; by sequence model)
- Chlamydia pneumoniae (Chlamydophila pneumoniae): murD, UDP-N-acetylmuramoylalanine--D-glutamate ligase (Q9Z705; by sequence model)
- Chlamydia trachomatis serovar A (strain ATCC VR-571B / DSM 19440 / HAR-13): murD, UDP-N-acetylmuramoylalanine--D-glutamate ligase (Q3KKT4; by sequence model)
- Chlamydia trachomatis serovar D (strain ATCC VR-885 / DSM 19411 / UW-3/Cx): murD, UDP-N-acetylmuramoylalanine--D-glutamate ligase (O84763; by sequence model)
- Chlamydia trachomatis serovar L2 (strain ATCC VR-902B / DSM 19102 / 434/Bu): murD, UDP-N-acetylmuramoylalanine--D-glutamate ligase (B0B8Y4; by sequence model)
- Chlamydia trachomatis serovar L2b (strain UCH-1/proctitis): murD, UDP-N-acetylmuramoylalanine--D-glutamate ligase (B0BAL3; by sequence model)
- Chlorobaculum parvum (strain DSM 263 / NCIMB 8327) (Chlorobium vibrioforme subsp. thiosulfatophilum): murD, UDP-N-acetylmuramoylalanine--D-glutamate ligase (B3QLW6; by sequence model)
- Chlorobaculum tepidum (strain ATCC 49652 / DSM 12025 / NBRC 103806 / TLS) (Chlorobium tepidum): murD, UDP-N-acetylmuramoylalanine--D-glutamate ligase (Q8KGD2; by sequence model)
- Chlorobium chlorochromatii (strain CaD3): murD, UDP-N-acetylmuramoylalanine--D-glutamate ligase (Q3ANV5; by sequence model)
- Chlorobium limicola (strain DSM 245 / NBRC 103803 / 6330): murD, UDP-N-acetylmuramoylalanine--D-glutamate ligase (B3EIL0; by sequence model)
- Chlorobium luteolum (strain DSM 273 / BCRC 81028 / 2530) (Pelodictyon luteolum): murD, UDP-N-acetylmuramoylalanine--D-glutamate ligase (Q3B127; by sequence model)
- Chlorobium phaeobacteroides (strain BS1): murD, UDP-N-acetylmuramoylalanine--D-glutamate ligase (B3EQC0; by sequence model)
- Chlorobium phaeobacteroides (strain DSM 266 / SMG 266 / 2430): murD, UDP-N-acetylmuramoylalanine--D-glutamate ligase (A1BJY0; by sequence model)
- Chlorobium phaeovibrioides (strain DSM 265 / 1930) (Prosthecochloris vibrioformis (strain DSM 265)): murD, UDP-N-acetylmuramoylalanine--D-glutamate ligase (A4SH04; by sequence model)
- Chloroherpeton thalassium (strain ATCC 35110 / GB-78): murD, UDP-N-acetylmuramoylalanine--D-glutamate ligase (B3QWT5; by sequence model)
- Christiangramia forsetii (strain DSM 17595 / CGMCC 1.15422 / KT0803) (Gramella forsetii): murD, UDP-N-acetylmuramoylalanine--D-glutamate ligase (A0M529; by sequence model)
- Chromobacterium violaceum (strain ATCC 12472 / DSM 30191 / JCM 1249 / CCUG 213 / NBRC 12614 / NCIMB 9131 / NCTC 9757 / MK): murD, UDP-N-acetylmuramoylalanine--D-glutamate ligase (Q7NPZ7; by sequence model)
- Chromohalobacter israelensis (strain ATCC BAA-138 / DSM 3043 / CIP 106854 / NCIMB 13768 / 1H11) (Chromohalobacter salexigens): murD, UDP-N-acetylmuramoylalanine--D-glutamate ligase (Q1QVG5; by sequence model)
- Citrifermentans bemidjiense (strain ATCC BAA-1014 / DSM 16622 / JCM 12645 / Bem) (Geobacter bemidjiensis): murD, UDP-N-acetylmuramoylalanine--D-glutamate ligase (B5EBP9; by sequence model)
- Clostridioides difficile (strain 630) (Peptoclostridium difficile): murD, UDP-N-acetylmuramoylalanine--D-glutamate ligase (Q182Y7; by sequence model)
- Clostridium acetobutylicum (strain ATCC 824 / DSM 792 / JCM 1419 / IAM 19013 / LMG 5710 / NBRC 13948 / NRRL B-527 / VKM B-1787 / 2291 / W): murD, UDP-N-acetylmuramoylalanine--D-glutamate ligase (Q97EB9; by sequence model)
- Clostridium beijerinckii (strain ATCC 51743 / NCIMB 8052) (Clostridium acetobutylicum): murD, UDP-N-acetylmuramoylalanine--D-glutamate ligase (A6LPL7; by sequence model)
- Clostridium botulinum (strain 657 / Type Ba4): murD, UDP-N-acetylmuramoylalanine--D-glutamate ligase (C3KVT7; by sequence model)
- Clostridium botulinum (strain ATCC 19397 / Type A): murD, UDP-N-acetylmuramoylalanine--D-glutamate ligase (A7FZA3; by sequence model)
- Clostridium botulinum (strain Alaska E43 / Type E3): murD, UDP-N-acetylmuramoylalanine--D-glutamate ligase (B2UXV7; by sequence model)
- Clostridium botulinum (strain Eklund 17B / Type B): murD, UDP-N-acetylmuramoylalanine--D-glutamate ligase (B2TIC9; by sequence model)
- Clostridium botulinum (strain Hall / ATCC 3502 / NCTC 13319 / Type A): murD, UDP-N-acetylmuramoylalanine--D-glutamate ligase (A5I7P2; by sequence model)
- Clostridium botulinum (strain Kyoto / Type A2): murD, UDP-N-acetylmuramoylalanine--D-glutamate ligase (C1FNC3; by sequence model)
- Clostridium botulinum (strain Langeland / NCTC 10281 / Type F): murD, UDP-N-acetylmuramoylalanine--D-glutamate ligase (A7GJB0; by sequence model)
- Clostridium botulinum (strain Loch Maree / Type A3): murD, UDP-N-acetylmuramoylalanine--D-glutamate ligase (B1KTB9; by sequence model)
- Clostridium botulinum (strain Okra / Type B1): murD, UDP-N-acetylmuramoylalanine--D-glutamate ligase (B1IGJ0; by sequence model)
- Clostridium kluyveri (strain ATCC 8527 / DSM 555 / NBRC 12016 / NCIMB 10680 / K1): murD, UDP-N-acetylmuramoylalanine--D-glutamate ligase (A5N4L3; by sequence model)
- Clostridium kluyveri (strain NBRC 12016): murD, UDP-N-acetylmuramoylalanine--D-glutamate ligase (B9DY75; by sequence model)
- Clostridium novyi (strain NT): murD, UDP-N-acetylmuramoylalanine--D-glutamate ligase (A0PXN6; by sequence model)
- Clostridium perfringens (strain 13 / Type A): murD, UDP-N-acetylmuramoylalanine--D-glutamate ligase (Q8XHM4; by sequence model)
- Clostridium perfringens (strain ATCC 13124 / DSM 756 / JCM 1290 / NCIMB 6125 / NCTC 8237 / Type A): murD, UDP-N-acetylmuramoylalanine--D-glutamate ligase (Q0TMJ3; by sequence model)
- Clostridium perfringens (strain SM101 / Type A): murD, UDP-N-acetylmuramoylalanine--D-glutamate ligase (Q0SQ91; by sequence model)
- Clostridium tetani (strain Massachusetts / E88): murD, UDP-N-acetylmuramoylalanine--D-glutamate ligase (Q899G5; by sequence model)
- Colwellia psychrerythraea (strain 34H / ATCC BAA-681) (Vibrio psychroerythus): murD, UDP-N-acetylmuramoylalanine--D-glutamate ligase (Q47VQ7; by sequence model)
- Corynebacterium diphtheriae (strain ATCC 700971 / NCTC 13129 / Biotype gravis): murD, UDP-N-acetylmuramoylalanine--D-glutamate ligase (Q6NGC6; by sequence model)
- Corynebacterium efficiens (strain DSM 44549 / YS-314 / AJ 12310 / JCM 11189 / NBRC 100395): murD, UDP-N-acetylmuramoylalanine--D-glutamate ligase (Q8FNT8; by sequence model)
- Corynebacterium jeikeium (strain K411): murD, UDP-N-acetylmuramoylalanine--D-glutamate ligase (Q4JW97; by sequence model)
- Corynebacterium urealyticum (strain ATCC 43042 / DSM 7109): murD, UDP-N-acetylmuramoylalanine--D-glutamate ligase (B1VHC6; by sequence model)
- Coxiella burnetii (strain CbuG_Q212) (Coxiella burnetii (strain Q212)): murD, UDP-N-acetylmuramoylalanine--D-glutamate ligase (B6J2Q5; by sequence model)
- Coxiella burnetii (strain CbuK_Q154) (Coxiella burnetii (strain Q154)): murD, UDP-N-acetylmuramoylalanine--D-glutamate ligase (B6J5K6; by sequence model)
- Coxiella burnetii (strain Dugway 5J108-111): murD, UDP-N-acetylmuramoylalanine--D-glutamate ligase (A9KER6; by sequence model)
- Coxiella burnetii (strain RSA 331 / Henzerling II): murD, UDP-N-acetylmuramoylalanine--D-glutamate ligase (A9NA40; by sequence model)
- Coxiella burnetii (strain RSA 493 / Nine Mile phase I): murD, UDP-N-acetylmuramoylalanine--D-glutamate ligase (Q83F20; by sequence model)
- Crocosphaera subtropica (strain ATCC 51142 / BH68) (Cyanothece sp. (strain ATCC 51142)): murD, UDP-N-acetylmuramoylalanine--D-glutamate ligase (B1X090; by sequence model)
- Cupriavidus metallidurans (strain ATCC 43123 / DSM 2839 / NBRC 102507 / CH34) (Ralstonia metallidurans): murD, UDP-N-acetylmuramoylalanine--D-glutamate ligase (Q1LIM4; by sequence model)
- Cupriavidus pinatubonensis (strain JMP 134 / LMG 1197) (Cupriavidus necator (strain JMP 134)): murD, UDP-N-acetylmuramoylalanine--D-glutamate ligase (Q46WZ2; by sequence model)
- Cutibacterium acnes (strain DSM 16379 / KPA171202) (Propionibacterium acnes): murD, UDP-N-acetylmuramoylalanine--D-glutamate ligase (Q6A9Q4; by sequence model)
- Cyanothece sp. (strain PCC 7425 / ATCC 29141): murD, UDP-N-acetylmuramoylalanine--D-glutamate ligase (B8HW13; by sequence model)
- Cytophaga hutchinsonii (strain ATCC 33406 / DSM 1761 / CIP 103989 / NBRC 15051 / NCIMB 9469 / D465): murD, UDP-N-acetylmuramoylalanine--D-glutamate ligase (Q11RH3; by sequence model)
- Dechloromonas aromatica (strain RCB): murD, UDP-N-acetylmuramoylalanine--D-glutamate ligase (Q47AA2; by sequence model)
- Deinococcus geothermalis (strain DSM 11300 / CIP 105573 / AG-3a): murD, UDP-N-acetylmuramoylalanine--D-glutamate ligase (Q1J147; by sequence model)
- Deinococcus radiodurans (strain ATCC 13939 / DSM 20539 / JCM 16871 / CCUG 27074 / LMG 4051 / NBRC 15346 / NCIMB 9279 / VKM B-1422 / R1): murD, UDP-N-acetylmuramoylalanine--D-glutamate ligase (Q9RRJ4; by sequence model)
- Desulfatibacillum aliphaticivorans: murD, UDP-N-acetylmuramoylalanine--D-glutamate ligase (B8FBS0; by sequence model)
- Desulfitobacterium hafniense (strain DSM 10664 / DCB-2): murD, UDP-N-acetylmuramoylalanine--D-glutamate ligase (B8FT58; by sequence model)
- Desulfitobacterium hafniense (strain Y51): murD, UDP-N-acetylmuramoylalanine--D-glutamate ligase (Q24TE4; by sequence model)
- Desulforamulus reducens (strain ATCC BAA-1160 / DSM 100696 / MI-1) (Desulfotomaculum reducens): murD, UDP-N-acetylmuramoylalanine--D-glutamate ligase (A4J2A9; by sequence model)
- Desulfosudis oleivorans (strain DSM 6200 / JCM 39069 / Hxd3) (Desulfococcus oleovorans): murD, UDP-N-acetylmuramoylalanine--D-glutamate ligase (A8ZXW5; by sequence model)
- Desulfotalea psychrophila (strain LSv54 / DSM 12343): murD, UDP-N-acetylmuramoylalanine--D-glutamate ligase (Q6AJ52; by sequence model)
- Desulfovibrio desulfuricans (strain ATCC 27774 / DSM 6949 / MB): murD, UDP-N-acetylmuramoylalanine--D-glutamate ligase (B8IZT9; by sequence model)
- Dinoroseobacter shibae (strain DSM 16493 / NCIMB 14021 / DFL 12): murD, UDP-N-acetylmuramoylalanine--D-glutamate ligase (A8LS92; by sequence model)
- Elusimicrobium minutum (strain Pei191): murD, UDP-N-acetylmuramoylalanine--D-glutamate ligase (B2KEW4; by sequence model)
- Enterococcus faecalis (strain ATCC 700802 / V583): murD, UDP-N-acetylmuramoylalanine--D-glutamate ligase (O07108)
- Enterococcus hirae: murD, UDP-N-acetylmuramoylalanine--D-glutamate ligase (O07669)
- Escherichia coli (strain UTI89 / UPEC): murD, UDP-N-acetylmuramoylalanine--D-glutamate ligase (Q1RGA7; by sequence model)
- Escherichia coli O157:H7: murD, UDP-N-acetylmuramoylalanine--D-glutamate ligase (Q8X9Y9)
- Escherichia coli O6:H1 (strain CFT073 / ATCC 700928 / UPEC): murD, UDP-N-acetylmuramoylalanine--D-glutamate ligase (Q8FL65)
- Escherichia coli O6:K15:H31 (strain 536 / UPEC): murD, UDP-N-acetylmuramoylalanine--D-glutamate ligase (Q0TLQ1; by sequence model)
- Exiguobacterium artemiae (strain DSM 17290 / CCUG 55495 / CIP 109462 / JCM 13490 / 255-15) (Exiguobacterium sibiricum): murD, UDP-N-acetylmuramoylalanine--D-glutamate ligase (B1YIT8; by sequence model)
- Fervidobacterium nodosum (strain ATCC 35602 / DSM 5306 / Rt17-B1): murD, UDP-N-acetylmuramoylalanine--D-glutamate ligase (A7HNT0; by sequence model)
- Francisella philomiragia subsp. philomiragia (strain ATCC 25017 / CCUG 19701 / FSC 153 / O#319-036): murD, UDP-N-acetylmuramoylalanine--D-glutamate ligase (B0TZ72; by sequence model)
- Francisella tularensis subsp. holarctica (strain FTNF002-00 / FTA): murD, UDP-N-acetylmuramoylalanine--D-glutamate ligase (A7NDX4; by sequence model)
- Francisella tularensis subsp. holarctica (strain LVS): murD, UDP-N-acetylmuramoylalanine--D-glutamate ligase (Q2A1Z9; by sequence model)
- Francisella tularensis subsp. holarctica (strain OSU18): murD, UDP-N-acetylmuramoylalanine--D-glutamate ligase (Q0BKM8; by sequence model)
- Francisella tularensis subsp. mediasiatica (strain FSC147): murD, UDP-N-acetylmuramoylalanine--D-glutamate ligase (B2SDR8; by sequence model)
- Francisella tularensis subsp. novicida (strain ATCC 15482 / CCUG 33449 / U112): murD, UDP-N-acetylmuramoylalanine--D-glutamate ligase (A0Q5C2; by sequence model)
- Francisella tularensis subsp. tularensis (strain FSC 198): murD, UDP-N-acetylmuramoylalanine--D-glutamate ligase (Q14J05; by sequence model)
- Francisella tularensis subsp. tularensis (strain SCHU S4 / Schu 4): murD, UDP-N-acetylmuramoylalanine--D-glutamate ligase (Q5NHK3; by sequence model)
- Francisella tularensis subsp. tularensis (strain WY96-3418): murD, UDP-N-acetylmuramoylalanine--D-glutamate ligase (A4IZG9; by sequence model)
- Frankia casuarinae (strain DSM 45818 / CECT 9043 / HFP020203 / CcI3): murD, UDP-N-acetylmuramoylalanine--D-glutamate ligase (Q2JD52; by sequence model)
- Fusobacterium nucleatum subsp. nucleatum (strain ATCC 25586 / DSM 15643 / BCRC 10681 / CIP 101130 / JCM 8532 / KCTC 2640 / LMG 13131 / VPI 4355): murD, UDP-N-acetylmuramoylalanine--D-glutamate ligase (Q8RDQ1; by sequence model)
- Geobacillus kaustophilus (strain HTA426): murD, UDP-N-acetylmuramoylalanine--D-glutamate ligase (Q5L0X7; by sequence model)
- Geobacillus sp. (strain WCH70): murD, UDP-N-acetylmuramoylalanine--D-glutamate ligase (C5D8M2; by sequence model)
- Geobacter metallireducens (strain ATCC 53774 / DSM 7210 / GS-15): murD, UDP-N-acetylmuramoylalanine--D-glutamate ligase (Q39YM1; by sequence model)
- Geobacter sp. (strain M21): murD, UDP-N-acetylmuramoylalanine--D-glutamate ligase (C6DZK4; by sequence model)
- Geobacter sulfurreducens (strain ATCC 51573 / DSM 12127 / PCA): murD, UDP-N-acetylmuramoylalanine--D-glutamate ligase (Q748D4; by sequence model)
- Geotalea daltonii (strain DSM 22248 / JCM 15807 / FRC-32) (Geobacter daltonii): murD, UDP-N-acetylmuramoylalanine--D-glutamate ligase (B9M170; by sequence model)
- Geotalea uraniireducens (strain Rf4) (Geobacter uraniireducens): murD, UDP-N-acetylmuramoylalanine--D-glutamate ligase (A5G8K2; by sequence model)
- Gloeobacter violaceus (strain ATCC 29082 / PCC 7421): murD, UDP-N-acetylmuramoylalanine--D-glutamate ligase (Q7NEZ5; by sequence model)
- Gloeothece citriformis (strain PCC 7424) (Cyanothece sp. (strain PCC 7424)): murD, UDP-N-acetylmuramoylalanine--D-glutamate ligase (B7KH28; by sequence model)
- Gluconobacter oxydans (strain 621H) (Gluconobacter suboxydans): murD, UDP-N-acetylmuramoylalanine--D-glutamate ligase (Q5FUJ7; by sequence model)
- Haemophilus ducreyi (strain 35000HP / ATCC 700724): murD, UDP-N-acetylmuramoylalanine--D-glutamate ligase (Q7VP56; by sequence model)
- Haemophilus influenzae (strain 86-028NP): murD, UDP-N-acetylmuramoylalanine--D-glutamate ligase (Q4QLG0; by sequence model)
- Haemophilus influenzae (strain ATCC 51907 / DSM 11121 / KW20 / Rd): murD, UDP-N-acetylmuramoylalanine--D-glutamate ligase (P45063)
- Haemophilus influenzae (strain PittEE): murD, UDP-N-acetylmuramoylalanine--D-glutamate ligase (A5UCX0; by sequence model)
- Haemophilus influenzae (strain PittGG): murD, UDP-N-acetylmuramoylalanine--D-glutamate ligase (A5UIR0; by sequence model)
- Hahella chejuensis (strain KCTC 2396): murD, UDP-N-acetylmuramoylalanine--D-glutamate ligase (Q2S9Z0; by sequence model)
- Halalkalibacterium halodurans (strain ATCC BAA-125 / DSM 18197 / FERM 7344 / JCM 9153 / C-125) (Bacillus halodurans): murD, UDP-N-acetylmuramoylalanine--D-glutamate ligase (Q9K9S8; by sequence model)
- Helicobacter pylori (strain ATCC 700392 / 26695) (Campylobacter pylori): murD, UDP-N-acetylmuramoylalanine--D-glutamate ligase (O25236; by sequence model)
- Helicobacter pylori (strain DSM 105292 / G27): murD, UDP-N-acetylmuramoylalanine--D-glutamate ligase (B5Z6L9; by sequence model)
- Helicobacter pylori (strain HPAG1): murD, UDP-N-acetylmuramoylalanine--D-glutamate ligase (Q1CU35; by sequence model)
- Helicobacter pylori (strain J99 / ATCC 700824) (Campylobacter pylori J99): murD, UDP-N-acetylmuramoylalanine--D-glutamate ligase (Q9ZLY0; by sequence model)
- Hydrogenobaculum sp. (strain Y04AAS1): murD, UDP-N-acetylmuramoylalanine--D-glutamate ligase (B4U609; by sequence model)
- Hydrogenovibrio crunogenus (strain DSM 25203 / XCL-2) (Thiomicrospira crunogena): murD, UDP-N-acetylmuramoylalanine--D-glutamate ligase (Q31I61; by sequence model)
- Idiomarina loihiensis (strain ATCC BAA-735 / DSM 15497 / L2-TR): murD, UDP-N-acetylmuramoylalanine--D-glutamate ligase (Q5R0M3; by sequence model)
- Jannaschia sp. (strain CCS1): murD, UDP-N-acetylmuramoylalanine--D-glutamate ligase (Q28NN2; by sequence model)
- Koribacter versatilis (strain Ellin345): murD, UDP-N-acetylmuramoylalanine--D-glutamate ligase (Q1IKG8; by sequence model)
- Lachnoclostridium phytofermentans (strain ATCC 700394 / DSM 18823 / ISDg) (Clostridium phytofermentans): murD, UDP-N-acetylmuramoylalanine--D-glutamate ligase (A9KLU2; by sequence model)
- Lachnospira eligens (strain ATCC 27750 / DSM 3376 / VPI C15-48 / C15-B4) (Eubacterium eligens): murD, UDP-N-acetylmuramoylalanine--D-glutamate ligase (C4Z534; by sequence model)
- Lacticaseibacillus casei (strain BL23) (Lactobacillus casei): murD, UDP-N-acetylmuramoylalanine--D-glutamate ligase (B3WDY1; by sequence model)
- Lacticaseibacillus paracasei (strain ATCC 334 / BCRC 17002 / CCUG 31169 / CIP 107868 / KCTC 3260 / NRRL B-441) (Lactobacillus paracasei): murD, UDP-N-acetylmuramoylalanine--D-glutamate ligase (Q039R8; by sequence model)
- Lactiplantibacillus plantarum (strain ATCC BAA-793 / NCIMB 8826 / WCFS1) (Lactobacillus plantarum): murD, UDP-N-acetylmuramoylalanine--D-glutamate ligase (Q88V80; by sequence model)
- Lactobacillus acidophilus (strain ATCC 700396 / NCK56 / N2 / NCFM): murD, UDP-N-acetylmuramoylalanine--D-glutamate ligase (Q5FKV3; by sequence model)
- Lactobacillus delbrueckii subsp. bulgaricus (strain ATCC 11842 / DSM 20081 / BCRC 10696 / JCM 1002 / NBRC 13953 / NCIMB 11778 / NCTC 12712 / WDCM 00102 / Lb 14): murD, UDP-N-acetylmuramoylalanine--D-glutamate ligase (Q1GAT6; by sequence model)
- Lactobacillus delbrueckii subsp. bulgaricus (strain ATCC BAA-365 / Lb-18): murD, UDP-N-acetylmuramoylalanine--D-glutamate ligase (Q04B73; by sequence model)
- Lactobacillus gasseri (strain ATCC 33323 / DSM 20243 / BCRC 14619 / CIP 102991 / JCM 1131 / KCTC 3163 / NCIMB 11718 / NCTC 13722 / AM63): murD, UDP-N-acetylmuramoylalanine--D-glutamate ligase (Q042P8; by sequence model)
- Lactobacillus helveticus (strain DPC 4571): murD, UDP-N-acetylmuramoylalanine--D-glutamate ligase (A8YUN8; by sequence model)
- Lactobacillus johnsonii (strain CNCM I-12250 / La1 / NCC 533): murD, UDP-N-acetylmuramoylalanine--D-glutamate ligase (Q74JY5; by sequence model)
